ModelSEED biochemistry: EC 5.4.3

17 reactions.

rxn26135 | Lysine 2,3-aminomutase | L-Lysine <=> (R)-beta-lysine | EC 5.4.3.-; dG'0 -1.1 +/- 0.1 kcal/mol (openTECR); MetaCyc RXN0-5192; Rhea 44148, 44149, 44150, 44151
rxn46285 | unnamed reaction | L-Arginine <=> (3S)-5-{[amino(iminio)methyl]amino}-3-ammoniopentanoate | EC 5.4.3.-; MetaCyc RXN-15939
rxn00321 | L-Lysine 2,3-aminomutase | L-Lysine <=> L-beta-Lysine | EC 5.4.3.2; dG'0 -1.1 +/- 0.1 kcal/mol (openTECR); KEGG R00461; MetaCyc LYSINE-23-AMINOMUTASE-RXN; BiGG LYSAM; Rhea 19177, 19178, 19179, 19180; also called lysine 2,3-aminomutase
rxn02344 | (3S)-3,6-Diaminohexanoate 5,6-aminomutase | L-beta-Lysine <=> (3S,5S)-3,5-Diaminocaproate | EC 5.4.3.3; dG'0 2.4 +/- 0.7 kcal/mol (eQuilibrator); KEGG R03275
rxn19233 | (3S)-3,6-diaminohexanoate 5,6-aminomutase | L-beta-Lysine <=> (3S,5S)-3,5-diaminocaproate | EC 5.4.3.3; dG'0 0.8 +/- 0.6 kcal/mol (eQuilibrator); MetaCyc BETA-LYSINE-56-AMINOMUTASE-RXN; Rhea 21736, 21737, 21738, 21739; also called L-beta-lysine 5,6-aminomutase; beta-lysine 5,6-aminomutase; beta-lysine mutase
rxn46829 | unnamed reaction | D-Lysine <=> (2R,5S)-2,5-diaminohexanoate | EC 5.4.3.3; dG'0 -0.3 +/- 0.7 kcal/mol (eQuilibrator); MetaCyc D-LYSINE-56-AMINOMUTASE-RXN; Rhea 18241, 18242, 18243, 18244
rxn02045 | D-2,6-Diaminohexanoic acid 5,6-aminomutase | D-Lysine <=> 2,5-Diaminohexanoate | EC 5.4.3.4; dG'0 -0.3 +/- 0.7 kcal/mol (eQuilibrator); KEGG R02852; MetaCyc D-LYSINE-56-AMINOMUTASE-RXN; also called D-2,6-diaminohexanoate 5,6-aminomutase; D-alpha-lysine mutase; D-lysine 5,6-aminomutase; adenosylcobalamin-dependent D-lysine 5,6-aminomutase
rxn01780 | D-Ornithine 4,5-aminomutase | D-Ornithine <=> 2,4-Diaminopentanoate | EC 5.4.3.5; dG'0 0.1 +/- 0.0 kcal/mol (openTECR); KEGG R02461; MetaCyc ORNMUTST-RXN; Rhea 14893, 14894, 14895, 14896; also called D-alpha-ornithine 5,4-aminomutase; D-ornithine aminomutase
rxn00531 | L-Tyrosine 2,3-aminomutase | L-Tyrosine => beta-Tyrosine | EC 5.4.3.6; KEGG R00739; MetaCyc TYROSINE-23-AMINOMUTASE-RXN; Rhea 15781, 15782, 15783, 15784; also called tyrosine 2,3-aminomutase; tyrosine alpha,beta-mutase
rxn00807 | (2S)-alpha-leucine 2,3-aminomutase | L-Leucine <=> L-beta-Leucine | EC 5.4.3.7; dG'0 2.0 +/- 0.7 kcal/mol (eQuilibrator); KEGG R01091; MetaCyc LEUCINE-23-AMINOMUTASE-RXN; Rhea 10284, 10285, 10286, 10287; also called leucine 2,3-aminomutase
rxn01629 | (S)-4-Amino-5-oxopentanoate 4,5-aminomutase | 5-Aminolevulinate <=> L-Glutamate1-semialdehyde | EC 5.4.3.8; dG'0 1.6 +/- 0.2 kcal/mol (eQuilibrator); KEGG R02272; MetaCyc GSAAMINOTRANS-RXN; BiGG G1SAT, G1SATi; Rhea 14265, 14266, 14267, 14268; also called Glutamate-1-semialdehyde aminotransferase; glutamate-1-semialdehyde 2,1-aminomutase; glutamate-1-semialdehyde aminotransferase; glutamate-1-semialdehydeaminotransferase
rxn27920 | GSAAMINOTRANS-RXN.d | L-Glutamate1-semialdehyde <=> 5-Aminolevulinate | EC 5.4.3.8; dG'0 -1.6 +/- 0.2 kcal/mol (eQuilibrator); KEGG R02272; MetaCyc GSAAMINOTRANS-RXN; BiGG G1SAT, G1SATi; Rhea 14265, 14266, 14267, 14268; also called (S)-4-Amino-5-oxopentanoate 4,5-aminomutase; (S)-4-amino-5-oxopentanoate 4,5-aminomutase; Glutamate-1-semialdehyde aminotransferase; glutamate-1-semialdehyde 2,1-aminomutase; obsolete duplicate of rxn01629, rxn27921, rxn38136
rxn27921 | Glutamate-1-semialdehyde aminotransferase | L-Glutamate1-semialdehyde <=> 5-Aminolevulinate | EC 5.4.3.8; dG'0 -1.6 +/- 0.2 kcal/mol (eQuilibrator); KEGG R02272; MetaCyc GSAAMINOTRANS-RXN; BiGG G1SAT, G1SATi; Rhea 14265, 14266, 14267, 14268; also called (S)-4-Amino-5-oxopentanoate 4,5-aminomutase; (S)-4-amino-5-oxopentanoate 4,5-aminomutase; glutamate-1-semialdehyde 2,1-aminomutase; glutamate-1-semialdehydeaminotransferase; obsolete duplicate of rxn01629, rxn27920, rxn38136
rxn38136 | GSAAMINOTRANS-RXN.m | L-Glutamate1-semialdehyde <=> 5-Aminolevulinate | EC 5.4.3.8; dG'0 -1.6 +/- 0.2 kcal/mol (eQuilibrator); KEGG R02272; MetaCyc GSAAMINOTRANS-RXN; BiGG G1SAT, G1SATi; Rhea 14265, 14266, 14267, 14268; also called (S)-4-Amino-5-oxopentanoate 4,5-aminomutase; (S)-4-amino-5-oxopentanoate 4,5-aminomutase; Glutamate-1-semialdehyde aminotransferase; glutamate-1-semialdehyde 2,1-aminomutase; obsolete duplicate of rxn01629, rxn27920, rxn27921
rxn40042 | L-glutamate 2,3-aminomutase | L-Glutamate <=> Isoglutamate | EC 5.4.3.9; dG'0 2.3 +/- 0.5 kcal/mol (eQuilibrator); KEGG R10153; MetaCyc RXN-13569; Rhea 34239, 34240, 34241, 34242
rxn40128 | L-phenylalanine 2,3-aminomutase [(R)-3-amino-3-phenylpropanoate forming] | L-Phenylalanine <=> L-beta-Phenylalanine | EC 5.4.3.10; KEGG R10286; MetaCyc RXN-13484; Rhea 34395, 34396, 34397, 34398
rxn40129 | L-phenylalanine 2,3-aminomutase [(S)-3-amino-3-phenylpropanoate] | L-Phenylalanine <=> D-beta-Phenylalanine | EC 5.4.3.11; KEGG R10287; MetaCyc RXN-13649; Rhea 34527, 34528, 34529, 34530